2,2',3',4,4',5-hexachlorobiphenyl
Homo sapiens, Comparative Toxicogenomics Database, MeSH C029790

2,2',3',4,4',5-hexachlorobiphenyl affects the expression of mRNA:
- ABCB11, ADIPOQ, APOA1, CCR2, CDK2, CSNK2A1, F2, FADD, GOT1, HSP90AB1, IL12A, IL2, KITLG, LPL, MAPK9, MET, NFIX, NRG1, ORM1, PRKACB, PTGS2, SLC27A4, SMARCB1, UBE2E1 (PMID 21703328)

2,2',3',4,4',5-hexachlorobiphenyl results in decreased expression of protein:
- IL4 (PMID 11266329)
- SERPINA7 (PMID 19750101)

2,2',3',4,4',5-hexachlorobiphenyl results in decreased phosphorylation of protein:
- MAPK1, MAPK3 (PMID 19751709)

2,2',3',4,4',5-hexachlorobiphenyl results in increased activity of protein:
- NR1I2 (PMID 24812009)
- NR1I3 (PMID 26231822)

2,2',3',4,4',5-hexachlorobiphenyl results in increased phosphorylation of protein:
- MDM2 (PMID 19751709)

2,2',3',4,4',5-hexachlorobiphenyl results in increased expression of mRNA:
- NR1I2 (PMID 22664347)

2,2',3',4,4',5-hexachlorobiphenyl binds to protein:
- TTR (PMID 21357386)

Interactions in context:
- 2,2',3',4,4',5-hexachlorobiphenyl inhibits the reaction [Dihydrotestosterone results in increased activity of AR protein] (PMID 21357386)
- 2,2',3',4,4',5-hexachlorobiphenyl inhibits the reaction [Metribolone results in increased activity of AR protein] (PMID 18324785)
- 2,2',3',4,4',5-hexachlorobiphenyl inhibits the reaction [Estradiol results in increased expression of BRCA1 mRNA] (PMID 12473173)
- 2,2',3',4,4',5-hexachlorobiphenyl binds to and results in increased activity of NR1I2 protein (PMID 20024649)
- [Industrial Waste results in increased abundance of 2,2',3',4,4',5-hexachlorobiphenyl] which results in decreased expression of TG protein (PMID 31454572)
- [Industrial Waste results in increased abundance of 2,2',3',4,4',5-hexachlorobiphenyl] which results in decreased expression of THRA mRNA (PMID 31454572)
- 2,2',3',4,4',5-hexachlorobiphenyl affects the expression of and affects the secretion of TSHB protein (PMID 19750101)
- 2,2',3',4,4',5-hexachlorobiphenyl inhibits the reaction [Thyroxine binds to TTR protein] (PMID 21357386)

Effects on cell and tissue processes:
- 2,2',3',4,4',5-hexachlorobiphenyl results in decreased cognition, in Brain (PMID 18288320)
- 2,2',3',4,4',5-hexachlorobiphenyl results in decreased developmental growth (PMID 21851983)
- 2,2',3',4,4',5-hexachlorobiphenyl results in decreased flagellated sperm motility, in Spermatozoa (PMID 12948891)
- 2,2',3',4,4',5-hexachlorobiphenyl affects hormone metabolic process, in Blood (PMID 17938741)
- 2,2',3',4,4',5-hexachlorobiphenyl affects hypermethylation of CpG island, in Leukocytes (PMID 25585924)
- 2,2',3',4,4',5-hexachlorobiphenyl results in decreased interleukin-4 production, in Plasma (PMID 11266329)
- 2,2',3',4,4',5-hexachlorobiphenyl results in increased production of molecular mediator of immune response, in Blood (PMID 18995849)
- [Polychlorinated Biphenyls results in increased abundance of 2,2',3',4,4',5-hexachlorobiphenyl] which affects regulation of telomere maintenance, in Blood Cells (PMID 32300848)
- 2,2',3',4,4',5-hexachlorobiphenyl affects regulation of thyroid-stimulating hormone secretion, in Serum (PMID 19750101)
- 2,2',3',4,4',5-hexachlorobiphenyl affects thyroid hormone metabolic process, in Serum (PMID 19750101)
